# Olfactory receptors, family 4
Organism: Homo sapiens
Source: HGNC, mainclass

Members (56):
OR4A15, OR4A16, OR4A47, OR4A4P, OR4A5, OR4A8, OR4B1, OR4C11, OR4C12, OR4C13, OR4C15, OR4C16, OR4C3, OR4C45, OR4C46, OR4C5, OR4C6, OR4D1, OR4D10, OR4D11, OR4D2, OR4D5, OR4D6, OR4D9, OR4E1, OR4E2, OR4F15, OR4F17, OR4F21, OR4F3, OR4F4, OR4F5, OR4F6, OR4K1, OR4K13, OR4K14, OR4K15, OR4K17, OR4K2, OR4K3, OR4K5, OR4L1, OR4M1, OR4M2, OR4M2B, OR4N2, OR4N4, OR4N4C, OR4N5, OR4P4
OR4Q2, OR4Q3, OR4S1, OR4S2, OR4X1, OR4X2